DAZAP1: innate immunity interactions
Curated in InnateDB. Organism: Homo sapiens.

- BMI1 physically associates with DAZAP1 (physical association). coimmunoprecipitation, epithelial cell, prostate gland, PMID 24457600
- SUZ12 physically associates with DAZAP1 (physical association). anti bait coimmunoprecipitation, epithelial cell, prostate gland, PMID 24457600